Ligand: MT-1207
Type: synthetic organic

Targets:
5-HT2A receptor [HTR2A] (antagonist; pIC50 9.5; human; PMID 38968440)
5-HT2A receptor [HTR2A] (antagonist; pKi 10.1; human; PMID 38968440)
α1A-adrenoceptor [ADRA1A] (antagonist; pIC50 10.0; human; PMID 38968440)
α1B-adrenoceptor [ADRA1B] (antagonist; pIC50 9.8; human; PMID 38968440)
α1B-adrenoceptor [ADRA1B] (antagonist; pKi 10.1; human; PMID 38968440)
α1D-adrenoceptor [ADRA1D] (antagonist; pIC50 8.9; human; PMID 38968440)
α1D-adrenoceptor [ADRA1D] (antagonist; pKi 9.2; human; PMID 38968440)